Organism: Bos taurus
Type: enzyme
General function: Involved in ubiquitin thiolesterase activity

Associated metabolites:
Zinc

Protein: USP39 protein (gene USP39, UniProt A6QQX8, BMDBP02485)